A compound

[Properties]
* Formula: C21H26N2O2
* Exact mass: 338.1994
* Mol weight: 338.4433

This compound is Aspidospermatine.
KEGG compound C09041

[Cross-references]
* CAS: 5794-14-9
* PubChem: 11233
* ChEBI: 2888
* 3DMET: B02635
* NIKKAJI: J126.992E
